MNXR170920: reaction in the MetaNetX namespace

Reaction: reduced [NADH--hemoprotein reductase] + guaiacol + O2 = oxidized [NADH--hemoprotein reductase] + formaldehyde + catechol + H2O
Not balanced or not checked.
Compounds:
- reduced [NADH--hemoprotein reductase] (MNXM1090992; rheaG:14893)
- guaiacol (MNXM731226; chebi:28591), C7H8O2, charge 0, SMILES COC1=CC=CC=C1O
- O2 (MNXM735438; chebi:15379), O2, charge 0, SMILES O=O
- oxidized [NADH--hemoprotein reductase] (MNXM1090993; rheaG:14894)
- formaldehyde (MNXM1364673; chebi:16842), CH2O, charge 0, SMILES [H]C([H])=O
- catechol (MNXM731896; chebi:18135), C6H6O2, charge 0, SMILES OC1=CC=CC=C1O
- H2O (WATER; mnx:WATER), H2O, charge 0, SMILES [H]O[H]

The same reaction in each source database:
- Rhea 57424: guaiacol + reduced [NADH--hemoprotein reductase] + O2 = oxidized [NADH--hemoprotein reductase] + catechol + formaldehyde + H2O + H(+)
